Organism: Staphylococcus aureus (strain NCTC 8325 / PS 47)

Sub-pathway: heme A from heme O
Step 1 of 1: Heme A synthase, gene ctaA (SAOUHSC_01065), UniProt Q2G2C0, EC 1.17.99.9
  Fe(II)-heme o + 2 A + H2O => Fe(II)-heme a + 2 AH2 [RHEA:63388]
  Cofactors: heme b
  Location: Cell membrane; Multi-pass membrane protein
  Function: Catalyzes the conversion of heme O to heme A by two successive hydroxylations of the methyl group at C8. The first hydroxylation forms heme I, the second hydroxylation results in an unstable dihydroxymethyl group, which spontaneously dehydrates, resulting in the formyl group of heme A.
  Evidence for the pathway: by sequence model

Pathway: heme A biosynthesis (porphyrin-containing compound metabolism) in Staphylococcus aureus (strain NCTC 8325 / PS 47).
